Estradiol
Phoxinus keumkang, Comparative Toxicogenomics Database, MeSH D004958

Estradiol results in increased expression of mRNA:
- HPXB (PMID 29542267)
